Glutamate degradation IX
Organism: Saccharomyces cerevisiae. WikiPathways WP503.
Classified as: classic metabolic pathway; glutamate degradation pathway IX

In S. cerevisiae cells, the amino group of glutamate and the amide group of glutamine are the source of nitrogen for all other macromolecules. In order to provide ammonia for the synthesis of glutamine during growth on glutamate-yielding nitrogen sources, cells degrade glutamate into ammonia. The main pathway for S. cerevisiae glutamate degradation is catalyzed by the NAD dependent glutamate dehydrogenase (GDH2). 

Description adapted from on yeastgenome.org.

Interactions (the order is not curated; it follows the arrows of the diagram):
1. L-glutamate + (H₂O, NAD) => 2-Oxoglutarate + (NADH, Ammonia, H⁺) (catalysed by GDH2)

Genes and proteins (1): GDH2

Metabolites: 2-Oxoglutarate, H₂O, NADH, L-glutamate, NAD, Ammonia, H⁺

References:
- glutamate degradation IX Yeast Pathways. URL https://pathway.yeastgenome.org/YEAST/NEW-IMAGE?type=PATHWAY&object=PWY-3322